MalR2 regulon
Clostridium beijerincki NCIMB 8052, RegPrecise 3

Biological process: Maltose utilization; Maltodextrin utilization
Effector: Maltose
Regulator family: LacI
Regulator locus tag: Cbei_0234
Regulog: MalR2 - Clostridia-1
Regulator type: Transcription factor
Regulation mode: repressor
Size: 5 genes in 3 operons
Method: comparative genomics reconstruction; positions are relative to the first gene's start codon

Regulated operons:
- malE-malF-malG. Site: TTTCGCAATCGTTTGCGAAA at -139 (score 6). Genes: malE (Cbei_0230): Maltose/maltodextrin ABC transporter, substrate-binding component; malF (Cbei_0231): Maltose/maltodextrin ABC transporter, permease protein 1; malG (Cbei_0232): Maltose/maltodextrin ABC transporter, permease protein 2.
- malM. Site: TTGCGCAAGCGATTGCTTTA at -89 (score 6.4). Genes: malM (Cbei_0233): 4-alpha-glucanotransferase (amylomaltase) (EC 2.4.1.25).
- amyE. Sites: TTGTGCAACCGATTGCAATA at -177 (score 5.9); TTTTGCAACCGATTGCGCTA at -39 (score 5.6). Genes: amyE (Cbei_0664): Alpha-amylase (EC 3.2.1.1).
